Pathway figure: Pharmacological manipulation of the activity of Wnt/B‐catenin signaling pathway
Paper: Discovery of chemical probes that suppress Wnt/β‐catenin signaling through high‐throughput screening. Kiyoshi Yamaguchi, et al. Cancer Sci. 2020 Mar;111(3):783-794. PMC7060471, F2
Text mining of the figure suggests these Homo sapiens genes: TNKS, CTNNB1, APC, PORCN

Caption: Pharmacological manipulation of the activity of Wnt/β‐catenin signaling pathway. High‐throughput screening identified chemical probes that target tankyrase (TNKS), porcupine (Porcn), casein kinase 1α (CK1α), β‐catenin‐TCF interaction, transcriptional co‐activators of TCF, and β‐catenin degradation (see Table for more details and references). β‐TrCP, β‐transducin repeat containing E3 ubiquitin protein ligase; APC, APC regulator of WNT signaling pathway (adenomatous polyposis coli); CBP, CREB‐binding protein; CK1, casein kinase‐1; Dvl, Dishevelled segment polarity protein; GSK‐3, glycogen synthase kinase‐3; LEF, lymphoid enhancer binding factor; LRP, LDL receptor related protein; TCF7L2, transcription factor 7 like 2; TNKS, tankyrase
